IL-1A signaling pathway
IL-1α Processing, Signaling and Its Role in Cancer Progression. Jing Wen Chiu, et al. Cells. 2021 Jan;10(1):92. PMC7827341, F2

Overview of IL-1α signaling pathway. The binding of IL-1α to IL-1RI leads to dimerization of the receptor at the TIR domain and recruitment of IL-1RAcP. This IL-1α/IL-1RI/IL-1RAcP complex then recruits adaptor proteins MyD88 and IRAK for subsequent downstream signaling cascade. IRAK will phosphorylate IRAK1 and IRAK2 and recruit TRAF6 to form the IRAK1-IRAK2-TRAF6 complex; subsequently TRAF6 will associate with TAK1-TAB1-TAB2 to phosphorylate TAK1. Phosphorylated TAK1 will dissociate from the TRAF6-TAK1-TAB1-TAB2 complex to initiate the NF-κB and MAPK signaling pathways to regulate the downstream proinflammatory cytokines expressions, such as IL-6, TNF-α and cyclooxygenase 2. Abbreviations: IL-1RI, IL-1 receptor I; IL-1RAcP, interleukin-1 receptor accessory protein; MyD88, myeloid differentiation factor 88; IRAK, IL-1R-associated kinase; TRAF6, tumor necrosis factor–associated factor 6; TAK1, transforming growth factor-β-activated kinase 1; NF- κB, nuclear factor kappa-B; MAPK, Mitogen-activated protein kinase.

Candidate Homo sapiens genes, from OCR of the figure and alias matching: IRAK4, MYD88, IRAK1, IRAK2, TRAF6
